catalase-polyethylene glycol
Oryctolagus cuniculus, Comparative Toxicogenomics Database, MeSH C070295

Effects on cell and tissue processes:
- [polyethylene glycol-superoxide dismutase co-treated with catalase-polyethylene glycol] inhibits the reaction [Oxygen results in increased transepithelial transport], in Blood-Air Barrier (PMID 1559913)
- [polyethylene glycol-superoxide dismutase co-treated with catalase-polyethylene glycol] inhibits the reaction [[Oxygen results in increased transepithelial transport] which results in increased transport of fluorescein isothiocyanate dextran], in Blood-Air Barrier (PMID 1559913)
- [polyethylene glycol-superoxide dismutase co-treated with catalase-polyethylene glycol] inhibits the reaction [[Oxygen results in increased transepithelial transport] which results in increased transport of Technetium Tc 99m Pentetate], in Blood-Air Barrier (PMID 1559913)
